Simplified metabolic pathway of the steroids investigated in that study
Detection of testosterone administration based on the carbon isotope ratio profiling of endogenous steroids: international reference populations of professional soccer players. E Strahm, et al. Br J Sports Med. 2009 Dec;43(13):1041-1044. PMC2784500, F1
